Organism: Porphyromonas gingivalis (strain ATCC 33277 / DSM 20709 / CIP 103683 / JCM 12257 / NCTC 11834 / 2561)

Member: Lipoprotein signal peptidase, gene lspA (PGN_0515), UniProt B2RI39, EC 3.4.23.36
  Release of signal peptides from bacterial membrane prolipoproteins. Hydrolyzes -Xaa-Yaa-Zaa-|-(S,diacylglyceryl)Cys-, in which Xaa is hydrophobic (preferably Leu), and Yaa (Ala or Ser) and Zaa (Gly or Ala) have small, neutral side chains.
  Location: Cell inner membrane; Multi-pass membrane protein
  Function: This protein specifically catalyzes the removal of signal peptides from prolipoproteins.
  Evidence for the pathway: by sequence model

Pathway: lipoprotein biosynthesis (signal peptide cleavage) (protein modification) in Porphyromonas gingivalis (strain ATCC 33277 / DSM 20709 / CIP 103683 / JCM 12257 / NCTC 11834 / 2561).
